Chlorophyll biosynthesis in Rubrivivax gelatinosus (strain NBRC 100245 / IL144)

Class: Porphyrin-containing compound metabolism

Member: Aerobic magnesium-protoporphyrin IX monomethyl ester [oxidative] cyclase, gene acsF (RGE_33550), UniProt I0HUK7, EC 1.14.13.81
  Mg-protoporphyrin IX 13-monomethyl ester + 3 NADPH + 3 O2 + 2 H(+) = 3,8-divinyl protochlorophyllide a + 3 NADP(+) + 5 H2O [RHEA:33235]
  Cofactors: Fe cation
  Function: Catalyzes the formation of the isocyclic ring in chlorophyll biosynthesis in aerobic conditions. Mediates the cyclase reaction, which results in the formation of divinylprotochlorophyllide (Pchlide) characteristic of all chlorophylls from magnesium-protoporphyrin IX 13-monomethyl ester (MgPMME) (By similarity).
